Organism: Desulfovibrio desulfuricans (strain ATCC 27774 / DSM 6949 / MB)

Sub-pathway: L-leucine from 3-methyl-2-oxobutanoate
Step 2 of 4: 3-isopropylmalate dehydratase large subunit, gene leuC (Ddes_0506), UniProt B8J4F9, EC 4.2.1.33
  (2R,3S)-3-isopropylmalate = (2S)-2-isopropylmalate [RHEA:32287]
  Cofactors: [4Fe-4S] cluster
  Function: Catalyzes the isomerization between 2-isopropylmalate and 3-isopropylmalate, via the formation of 2-isopropylmaleate.
  Evidence for the pathway: by sequence model
Step 2 of 4: 3-isopropylmalate dehydratase small subunit, gene leuD (Ddes_0507), UniProt B8J4G0, EC 4.2.1.33
  (2R,3S)-3-isopropylmalate = (2S)-2-isopropylmalate [RHEA:32287]
  Function: Catalyzes the isomerization between 2-isopropylmalate and 3-isopropylmalate, via the formation of 2-isopropylmaleate.
  Evidence for the pathway: by sequence model

Pathway: L-leucine biosynthesis (amino-acid biosynthesis) in Desulfovibrio desulfuricans (strain ATCC 27774 / DSM 6949 / MB).
